Deacetylvindoline (cpd00799) in ModelSEED biochemistry

formula C23H31N2O5, charge 1, mass 414.0; SMILES CC[C@]12C=CC[NH+]3CC[C@@]4(c5ccc(OC)cc5N(C)[C@H]4[C@@](O)(C(=O)OC)[C@@H]1O)[C@@H]32; InChIKey ZDKMPOJNYNVYLA-PEGGBQQISA-O

Synonyms: (2beta,3beta,4beta,5alpha,12beta,19alpha)-3,4-dihydroxy-16-methoxy-3-(methoxycarbonyl)-1-methyl-6,7-didehydroaspidospermidin-9-ium; 17-O-Deacetylvindoline; 17-O-deacetylvindoline; 4-O-deacetylvindoline; Desacetylvindoline; methyl 3beta,4beta-dihydroxy-16-methoxy-1-methyl-6,7-didehydro-2beta,5alpha,12beta,19alpha-aspidospermidin-9-ium-3alpha-carboxylate

KEGG C01091; MetaCyc 17-O-DEACETYLVINDOLINE; ChEBI 58461

Formed in:
- S-Adenosyl-L-methionine + 11-O-Demethyl-17-O-deacetylvindoline <=> S-Adenosyl-homocysteine + H+ + Deacetylvindoline (rxn02310, EC 2.1.1.94)
- O2 + 2-Oxoglutarate + Deacetoxyvindoline => CO2 + Succinate + Deacetylvindoline (rxn04088, EC 1.14.11.20)
Consumed in:
- Acetyl-CoA + Deacetylvindoline <=> CoA + Vindoline (rxn02311, EC 2.3.1.107)